SynGO synapse annotation of Drd1
GO-CAM causal activity model. Organism: Rattus norvegicus.
Rationale: This study shows that DRD1 modulates synaptic transmission via postsynaptic modulation of cell excitability via modulation of NMDARs and AMPARs. Note: the high level term 'postsynaptic modulation of chemical synaptic transmission (GO:0099170)' was selected because the underlying mechanism of increased NTR responses is not explained. Beware: the term 'regulation of postsynaptic neurotransmitter receptor activity (GO:0098962)' was note selected because reserved for proteins that modulate the intrinsic channel properties of NTRs.. Experimental description: "ale Sprague Dawley rats (Charles River Laboratories, Wilmington, MA) were maintained on a 12 hr..."

Annotated activities:
1. activity of Drd1 [patch-clamp recording, pharmacological assay: PMID 15175382]
   part of: postsynaptic modulation of chemical synaptic transmission (occurs in neocortex) [PMID 15175382]

Gene products: Drd1